MNXR178440: RXN0-5238.c

Reaction: pyruvate (MNXM23) + PD04099 (MNXM588849) = CPLX0-7605 (MNXM507126)
Not balanced or not checked.

The same reaction in each source database:
- ModelSEED rxn28679 (RXN0-5238.c): Pyruvate + PD04099 = CPLX0-7605
